Glycerol-3-phosphate acyltransferase (plsB, b4041, UniProt P0A7A7); also called GPAT (part 3 of 3)

Organism: Escherichia coli K-12 MG1655

Pathways:
phospholipid biosynthesis CL(15:0cyclo/17:0cycw7c/17:0cycw7c/19:0cycv8c) (PW001155); phospholipid biosynthesis CL(15:0cyclo/17:0cycw7c/18:1(9Z)/17:0cycw7c) (PW001156); phospholipid biosynthesis CL(15:0cyclo/17:0cycw7c/18:1(9Z)/18:1(9Z)) (PW001157); phospholipid biosynthesis CL(15:0cyclo/17:0cycw7c/19:0cycv8c/17:0cycw7c) (PW001158); phospholipid biosynthesis CL(15:0cyclo/18:1(9Z)/14:0/15:0cyclo) (PW001159); phospholipid biosynthesis CL(15:0cyclo/18:1(9Z)/14:0/18:1(9Z)) (PW001160); phospholipid biosynthesis CL(15:0cyclo/18:1(9Z)/15:0cyclo/14:0) (PW001161); phospholipid biosynthesis CL(15:0cyclo/18:1(9Z)/15:0cyclo/17:0cycw7c) (PW001162); phospholipid biosynthesis CL(15:0cyclo/18:1(9Z)/15:0cyclo/18:1(9Z)) (PW001163); phospholipid biosynthesis CL(15:0cyclo/18:1(9Z)/15:0cyclo/19:0cycv8c) (PW001164); phospholipid biosynthesis CL(15:0cyclo/18:1(9Z)/16:0/16:0) (PW001165); phospholipid biosynthesis CL(15:0cyclo/18:1(9Z)/16:0/18:1(9Z)) (PW001166); phospholipid biosynthesis CL(15:0cyclo/18:1(9Z)/16:1(9Z)/16:1(9Z)) (PW001167); phospholipid biosynthesis CL(15:0cyclo/18:1(9Z)/16:1(9Z)/18:1(9Z)) (PW001168); phospholipid biosynthesis CL(15:0cyclo/18:1(9Z)/17:0cycw7c/15:0cyclo) (PW001169); phospholipid biosynthesis CL(15:0cyclo/18:1(9Z)/17:0cycw7c/17:0cycw7c) (PW001170); phospholipid biosynthesis CL(15:0cyclo/18:1(9Z)/17:0cycw7c/18:1(9Z)) (PW001171); phospholipid biosynthesis CL(15:0cyclo/18:1(9Z)/18:1(9Z)/14:0) (PW001172); phospholipid biosynthesis CL(15:0cyclo/18:1(9Z)/18:1(9Z)/15:0cyclo) (PW001173); phospholipid biosynthesis CL(15:0cyclo/18:1(9Z)/18:1(9Z)/16:0) (PW001174); phospholipid biosynthesis CL(15:0cyclo/18:1(9Z)/18:1(9Z)/16:1(9Z)) (PW001175); phospholipid biosynthesis CL(15:0cyclo/18:1(9Z)/18:1(9Z)/17:0cycw7c) (PW001176); phospholipid biosynthesis CL(15:0cyclo/18:1(9Z)/18:1(9Z)/18:1(9Z)) (PW001177); phospholipid biosynthesis CL(15:0cyclo/18:1(9Z)/18:1(9Z)/19:0cycv8c) (PW001178); phospholipid biosynthesis CL(15:0cyclo/18:1(9Z)/19:0cycv8c/15:0cyclo) (PW001179); phospholipid biosynthesis CL(15:0cyclo/18:1(9Z)/19:0cycv8c/18:1(9Z)) (PW001180); phospholipid biosynthesis CL(15:0cyclo/18:1(9Z)/19:0cycv8c/19:0cycv8c) (PW001181); phospholipid biosynthesis CL(15:0cyclo/19:0cycv8c/14:0/15:0cyclo) (PW001182); phospholipid biosynthesis CL(15:0cyclo/19:0cycv8c/14:0/19:0cycv8c) (PW001183); phospholipid biosynthesis CL(15:0cyclo/19:0cycv8c/15:0cyclo/14:0) (PW001184); phospholipid biosynthesis CL(15:0cyclo/19:0cycv8c/15:0cyclo/17:0cycw7c) (PW001187); phospholipid biosynthesis CL(15:0cyclo/19:0cycv8c/15:0cyclo/19:0cycv8c) (PW001188); phospholipid biosynthesis CL(15:0cyclo/19:0cycv8c/16:0/16:0) (PW001189); phospholipid biosynthesis CL(15:0cyclo/19:0cycv8c/16:0/19:0cycv8c) (PW001190); phospholipid biosynthesis CL(15:0cyclo/19:0cycv8c/16:1(9Z)/16:1(9Z)) (PW001191); phospholipid biosynthesis CL(15:0cyclo/19:0cycv8c/16:1(9Z)/19:0cycv8c) (PW001192); phospholipid biosynthesis CL(15:0cyclo/19:0cycv8c/17:0cycw7c/15:0cyclo) (PW001193); phospholipid biosynthesis CL(15:0cyclo/19:0cycv8c/17:0cycw7c/17:0cycw7c) (PW001195); phospholipid biosynthesis CL(15:0cyclo/19:0cycv8c/18:1(9Z)/18:1(9Z)) (PW001196); phospholipid biosynthesis CL(15:0cyclo/19:0cycv8c/18:1(9Z)/19:0cycv8c) (PW001197); phospholipid biosynthesis CL(15:0cyclo/19:0cycv8c/19:0cycv8c/14:0) (PW001198); phospholipid biosynthesis CL(15:0cyclo/19:0cycv8c/19:0cycv8c/15:0cyclo) (PW001199); phospholipid biosynthesis CL(15:0cyclo/19:0cycv8c/19:0cycv8c/16:0) (PW001200); phospholipid biosynthesis CL(15:0cyclo/19:0cycv8c/19:0cycv8c/16:1(9Z)) (PW001201); phospholipid biosynthesis CL(15:0cyclo/19:0cycv8c/19:0cycv8c/18:1(9Z)) (PW001202); phospholipid biosynthesis CL(15:0cyclo/19:0cycv8c/19:0cycv8c/19:0cycv8c) (PW001203); phospholipid biosynthesis CL(16:0/14:0/14:0/14:0) (PW001204); phospholipid biosynthesis CL(16:0/14:0/14:0/16:0) (PW001205); phospholipid biosynthesis CL(16:0/14:0/14:0/16:1(9Z)) (PW001206); phospholipid biosynthesis CL(16:0/14:0/14:0/18:1(9Z)) (PW001207); phospholipid biosynthesis CL(16:0/14:0/14:0/19:0cycv8c) (PW001208); phospholipid biosynthesis CL(16:0/14:0/16:0/14:0) (PW001209); phospholipid biosynthesis CL(16:0/14:0/16:1(9Z)/14:0) (PW001213); phospholipid biosynthesis CL(16:0/14:0/16:1(9Z)/16:1(9Z)) (PW001214); phospholipid biosynthesis CL(16:0/14:0/17:0cycw7c/17:0cycw7c) (PW001215); phospholipid biosynthesis CL(16:0/14:0/18:1(9Z)/14:0) (PW001216); phospholipid biosynthesis CL(16:0/14:0/18:1(9Z)/18:1(9Z)) (PW001217); phospholipid biosynthesis CL(16:0/14:0/19:0cycv8c/14:0) (PW001218); phospholipid biosynthesis CL(16:0/14:0/19:0cycv8c/19:0cycv8c) (PW001219); phospholipid biosynthesis CL(16:0/15:0cyclo/14:0/15:0cyclo) (PW001220); phospholipid biosynthesis CL(16:0/15:0cyclo/15:0cyclo/14:0) (PW001221); phospholipid biosynthesis CL(16:0/15:0cyclo/15:0cyclo/16:1(9Z)) (PW001222); phospholipid biosynthesis CL(16:0/15:0cyclo/15:0cyclo/17:0cycw7c) (PW001223); phospholipid biosynthesis CL(16:0/15:0cyclo/15:0cyclo/18:1(9Z)) (PW001224); phospholipid biosynthesis CL(16:0/15:0cyclo/15:0cyclo/19:0cycv8c) (PW001225); phospholipid biosynthesis CL(16:0/15:0cyclo/16:0/16:0) (PW001226); phospholipid biosynthesis CL(16:0/15:0cyclo/16:0/16:1(9Z)) (PW001227); phospholipid biosynthesis CL(16:0/15:0cyclo/16:0/17:0cycw7c) (PW001228); phospholipid biosynthesis CL(16:0/15:0cyclo/16:0/18:1(9Z)) (PW001229); phospholipid biosynthesis CL(16:0/15:0cyclo/16:0/19:0cycv8c) (PW001230); phospholipid biosynthesis CL(16:0/15:0cyclo/16:1(9Z)/15:0cyclo) (PW001231); phospholipid biosynthesis CL(16:0/15:0cyclo/16:1(9Z)/16:0) (PW001232); phospholipid biosynthesis CL(16:0/15:0cyclo/16:1(9Z)/16:1(9Z)) (PW001235); phospholipid biosynthesis CL(16:0/15:0cyclo/17:0cycw7c/15:0cyclo) (PW001236); phospholipid biosynthesis CL(16:0/15:0cyclo/17:0cycw7c/16:0) (PW001237); phospholipid biosynthesis CL(16:0/15:0cyclo/17:0cycw7c/17:0cycw7c) (PW001238); phospholipid biosynthesis CL(16:0/15:0cyclo/18:1(9Z)/15:0cyclo) (PW001239); phospholipid biosynthesis CL(16:0/15:0cyclo/18:1(9Z)/16:0) (PW001242); phospholipid biosynthesis CL(16:0/15:0cyclo/18:1(9Z)/18:1(9Z)) (PW001243); phospholipid biosynthesis CL(16:0/15:0cyclo/19:0cycv8c/15:0cyclo) (PW001245); phospholipid biosynthesis CL(16:0/15:0cyclo/19:0cycv8c/16:0) (PW001246); phospholipid biosynthesis CL(16:0/15:0cyclo/19:0cycv8c/19:0cycv8c) (PW001247); phospholipid biosynthesis CL(16:0/16:0/14:0/14:0) (PW001250); phospholipid biosynthesis CL(16:0/16:0/14:0/16:1(9Z)) (PW001252); phospholipid biosynthesis CL(16:0/16:0/14:0/17:0cycw7c) (PW001254); phospholipid biosynthesis CL(16:0/16:0/14:0/18:1(9Z)) (PW001255); phospholipid biosynthesis CL(16:0/16:0/14:0/19:0cycv8c) (PW001256); phospholipid biosynthesis CL(16:0/16:0/16:0/17:0cycw7c) (PW001257); phospholipid biosynthesis CL(16:0/16:0/16:0/18:1(9Z)) (PW001258); phospholipid biosynthesis CL(16:0/16:0/16:0/19:0cycv8c) (PW001259); phospholipid biosynthesis CL(16:0/16:0/16:1(9Z)/14:0) (PW001260); phospholipid biosynthesis CL(16:0/16:0/16:1(9Z)/15:0cyclo) (PW001261); phospholipid biosynthesis CL(16:0/16:0/16:1(9Z)/16:0) (PW001264); phospholipid biosynthesis CL(16:0/16:0/16:1(9Z)/16:1(9Z)) (PW001265); phospholipid biosynthesis CL(16:0/16:0/16:1(9Z)/17:0cycw7c) (PW001267); phospholipid biosynthesis CL(16:0/16:0/16:1(9Z)/18:1(9Z)) (PW001268); phospholipid biosynthesis CL(16:0/16:0/16:1(9Z)/19:0cycv8c) (PW001269); phospholipid biosynthesis CL(16:0/16:0/17:0cycw7c/14:0) (PW001270); phospholipid biosynthesis CL(16:0/16:0/17:0cycw7c/15:0cyclo) (PW001271); phospholipid biosynthesis CL(16:0/16:0/17:0cycw7c/16:0) (PW001272); phospholipid biosynthesis CL(16:0/16:0/17:0cycw7c/16:1(9Z)) (PW001273); phospholipid biosynthesis CL(16:0/16:0/17:0cycw7c/17:0cycw7c) (PW001274); phospholipid biosynthesis CL(16:0/16:0/17:0cycw7c/18:1(9Z)) (PW001277); phospholipid biosynthesis CL(16:0/16:0/17:0cycw7c/19:0cycv8c) (PW001278); phospholipid biosynthesis CL(16:0/16:0/18:1(9Z)/14:0) (PW001266); phospholipid biosynthesis CL(16:0/16:0/18:1(9Z)/15:0cyclo) (PW001279); phospholipid biosynthesis CL(16:0/16:0/18:1(9Z)/16:0) (PW001280); phospholipid biosynthesis CL(16:0/16:0/18:1(9Z)/16:1(9Z)) (PW001281); phospholipid biosynthesis CL(16:0/16:0/18:1(9Z)/17:0cycw7c) (PW001282); phospholipid biosynthesis CL(16:0/16:0/18:1(9Z)/18:1(9Z)) (PW001283); phospholipid biosynthesis CL(16:0/16:0/18:1(9Z)/19:0cycv8c) (PW001284); phospholipid biosynthesis CL(16:0/16:0/19:0cycv8c/14:0) (PW001285); phospholipid biosynthesis CL(16:0/16:0/19:0cycv8c/15:0cyclo) (PW001286); phospholipid biosynthesis CL(16:0/16:0/19:0cycv8c/16:0) (PW001287); phospholipid biosynthesis CL(16:0/16:0/19:0cycv8c/16:1(9Z)) (PW001288); phospholipid biosynthesis CL(16:0/16:0/19:0cycv8c/17:0cycw7c) (PW001289); phospholipid biosynthesis CL(16:0/16:0/19:0cycv8c/18:1(9Z)) (PW001290); phospholipid biosynthesis CL(16:0/16:1(9Z)/14:0/14:0) (PW001293); phospholipid biosynthesis CL(16:0/16:1(9Z)/14:0/16:0) (PW001294); phospholipid biosynthesis CL(16:0/16:1(9Z)/14:0/16:1(9Z)) (PW001295); phospholipid biosynthesis CL(16:0/16:1(9Z)/16:0/14:0) (PW001296); phospholipid biosynthesis CL(16:0/16:1(9Z)/16:0/16:1(9Z)) (PW001297); phospholipid biosynthesis CL(16:0/16:1(9Z)/16:0/17:0cycw7c) (PW001303); phospholipid biosynthesis CL(16:0/16:1(9Z)/16:0/18:1(9Z)) (PW001305); phospholipid biosynthesis CL(16:0/16:1(9Z)/16:0/19:0cycv8c) (PW001306); phospholipid biosynthesis CL(16:0/16:1(9Z)/16:1(9Z)/14:0) (PW001307); phospholipid biosynthesis CL(16:0/16:1(9Z)/16:1(9Z)/16:0) (PW001308); phospholipid biosynthesis CL(16:0/16:1(9Z)/16:1(9Z)/16:1(9Z)) (PW001311); phospholipid biosynthesis CL(16:0/16:1(9Z)/16:1(9Z)/17:0cycw7c) (PW001312); phospholipid biosynthesis CL(16:0/16:1(9Z)/16:1(9Z)/18:1(9Z)) (PW001313); phospholipid biosynthesis CL(16:0/16:1(9Z)/17:0cycw7c/16:0) (PW001315); phospholipid biosynthesis CL(16:0/16:1(9Z)/17:0cycw7c/16:1(9Z)) (PW001325); phospholipid biosynthesis CL(16:0/16:1(9Z)/17:0cycw7c/17:0cycw7c) (PW001327); phospholipid biosynthesis CL(16:0/16:1(9Z)/18:1(9Z)/16:0) (PW001328); phospholipid biosynthesis CL(16:0/16:1(9Z)/18:1(9Z)/16:1(9Z)) (PW001329); phospholipid biosynthesis CL(16:0/16:1(9Z)/18:1(9Z)/18:1(9Z)) (PW001330); phospholipid biosynthesis CL(16:0/16:1(9Z)/19:0cycv8c/16:0) (PW001335); phospholipid biosynthesis CL(16:0/16:1(9Z)/19:0cycv8c/16:1(9Z)) (PW001336); phospholipid biosynthesis CL(16:0/16:1(9Z)/19:0cycv8c/19:0cycv8c) (PW001337); phospholipid biosynthesis CL(16:0/17:0cycw7c/14:0/16:0) (PW001338); phospholipid biosynthesis CL(16:0/17:0cycw7c/14:0/17:0cycw7c) (PW001339); phospholipid biosynthesis CL(16:0/17:0cycw7c/16:0/14:0) (PW001342); phospholipid biosynthesis CL(16:0/17:0cycw7c/16:0/17:0cycw7c) (PW001343); phospholipid biosynthesis CL(16:0/17:0cycw7c/16:1(9Z)/16:1(9Z)) (PW001344); phospholipid biosynthesis CL(16:0/17:0cycw7c/16:1(9Z)/17:0cycw7c) (PW001345); phospholipid biosynthesis CL(16:0/17:0cycw7c/17:0cycw7c/14:0) (PW001346); phospholipid biosynthesis CL(16:0/17:0cycw7c/17:0cycw7c/16:1(9Z)) (PW001347); phospholipid biosynthesis CL(16:0/17:0cycw7c/17:0cycw7c/17:0cycw7c) (PW001351); phospholipid biosynthesis CL(16:0/17:0cycw7c/17:0cycw7c/18:1(9Z)) (PW001348); phospholipid biosynthesis CL(16:0/17:0cycw7c/17:0cycw7c/19:0cycv8c) (PW001349); phospholipid biosynthesis CL(16:0/17:0cycw7c/18:1(9Z)/17:0cycw7c) (PW001350); phospholipid biosynthesis CL(16:0/17:0cycw7c/18:1(9Z)/18:1(9Z)) (PW001352); phospholipid biosynthesis CL(16:0/17:0cycw7c/19:0cycv8c/17:0cycw7c) (PW001353); phospholipid biosynthesis CL(16:0/17:0cycw7c/19:0cycv8c/19:0cycv8c) (PW001354); phospholipid biosynthesis CL(16:0/18:1(9Z)/14:0/14:0) (PW001355); phospholipid biosynthesis CL(16:0/18:1(9Z)/14:0/16:0) (PW001356); phospholipid biosynthesis CL(16:0/18:1(9Z)/14:0/18:1(9Z)) (PW001357); phospholipid biosynthesis CL(16:0/18:1(9Z)/16:0/14:0) (PW001358); phospholipid biosynthesis CL(16:0/18:1(9Z)/16:0/17:0cycw7c) (PW001359); phospholipid biosynthesis CL(16:0/18:1(9Z)/16:0/18:1(9Z)) (PW001360); phospholipid biosynthesis CL(16:0/18:1(9Z)/16:0/19:0cycv8c) (PW001361); phospholipid biosynthesis CL(16:0/18:1(9Z)/16:1(9Z)/16:1(9Z)) (PW001362); phospholipid biosynthesis CL(16:0/18:1(9Z)/16:1(9Z)/18:1(9Z)) (PW001363); phospholipid biosynthesis CL(16:0/18:1(9Z)/17:0cycw7c/16:0) (PW001364); phospholipid biosynthesis CL(16:0/18:1(9Z)/17:0cycw7c/17:0cycw7c) (PW001365); phospholipid biosynthesis CL(16:0/18:1(9Z)/17:0cycw7c/18:1(9Z)) (PW001366); phospholipid biosynthesis CL(16:0/18:1(9Z)/18:1(9Z)/14:0) (PW001367); phospholipid biosynthesis CL(16:0/18:1(9Z)/18:1(9Z)/16:0) (PW001368); phospholipid biosynthesis CL(16:0/18:1(9Z)/18:1(9Z)/16:1(9Z)) (PW001369); phospholipid biosynthesis CL(16:0/18:1(9Z)/18:1(9Z)/17:0cycw7c) (PW001370); phospholipid biosynthesis CL(16:0/18:1(9Z)/18:1(9Z)/18:1(9Z)) (PW001371); phospholipid biosynthesis CL(16:0/18:1(9Z)/18:1(9Z)/19:0cycv8c) (PW001378); phospholipid biosynthesis CL(16:0/18:1(9Z)/19:0cycv8c/16:0) (PW001379); phospholipid biosynthesis CL(16:0/18:1(9Z)/19:0cycv8c/18:1(9Z)) (PW001380); phospholipid biosynthesis CL(16:0/18:1(9Z)/19:0cycv8c/19:0cycv8c) (PW001381); phospholipid biosynthesis CL(16:0/19:0cycv8c/14:0/14:0) (PW001382); phospholipid biosynthesis CL(16:0/19:0cycv8c/14:0/16:0) (PW001389); phospholipid biosynthesis CL(16:0/19:0cycv8c/14:0/19:0cycv8c) (PW001390); phospholipid biosynthesis CL(16:0/19:0cycv8c/16:0/14:0) (PW001391); phospholipid biosynthesis CL(16:0/19:0cycv8c/16:0/17:0cycw7c) (PW001392); phospholipid biosynthesis CL(16:0/19:0cycv8c/16:1(9Z)/16:1(9Z)) (PW001393); phospholipid biosynthesis CL(16:0/19:0cycv8c/16:1(9Z)/19:0cycv8c) (PW001398); phospholipid biosynthesis CL(16:0/19:0cycv8c/17:0cycw7c/16:0) (PW001399); phospholipid biosynthesis CL(16:0/19:0cycv8c/17:0cycw7c/17:0cycw7c) (PW001400); phospholipid biosynthesis CL(16:0/19:0cycv8c/17:0cycw7c/19:0cycv8c) (PW001401); phospholipid biosynthesis CL(16:0/19:0cycv8c/18:1(9Z)/18:1(9Z)) (PW001402); phospholipid biosynthesis CL(16:0/19:0cycv8c/18:1(9Z)/19:0cycv8c) (PW001409); phospholipid biosynthesis CL(16:0/19:0cycv8c/19:0cycv8c/14:0) (PW001410); phospholipid biosynthesis CL(16:0/19:0cycv8c/19:0cycv8c/16:1(9Z)) (PW001411); phospholipid biosynthesis CL(16:0/19:0cycv8c/19:0cycv8c/17:0cycw7c) (PW001412); phospholipid biosynthesis CL(16:0/19:0cycv8c/19:0cycv8c/18:1(9Z)) (PW001413); phospholipid biosynthesis CL(16:1(9Z)/14:0/14:0/16:1(9Z)) (PW001416); phospholipid biosynthesis CL(16:1(9Z)/14:0/14:0/18:1(9Z)) (PW001417); phospholipid biosynthesis CL(16:1(9Z)/14:0/14:0/19:0cycv8c) (PW001418); phospholipid biosynthesis CL(16:1(9Z)/14:0/16:1(9Z)/14:0) (PW001419); phospholipid biosynthesis CL(16:1(9Z)/14:0/17:0cycw7c/17:0cycw7c) (PW001421); phospholipid biosynthesis CL(16:1(9Z)/14:0/18:1(9Z)/14:0) (PW001425); phospholipid biosynthesis CL(16:1(9Z)/14:0/18:1(9Z)/18:1(9Z)) (PW001427); phospholipid biosynthesis CL(16:1(9Z)/14:0/19:0cycv8c/14:0) (PW001429); phospholipid biosynthesis CL(16:1(9Z)/14:0/19:0cycv8c/19:0cycv8c) (PW001430); phospholipid biosynthesis CL(16:1(9Z)/15:0cyclo/14:0/15:0cyclo) (PW001431); phospholipid biosynthesis CL(16:1(9Z)/15:0cyclo/14:0/16:1(9Z)) (PW001437); phospholipid biosynthesis CL(16:1(9Z)/15:0cyclo/15:0cyclo/14:0) ) (PW001724); phospholipid biosynthesis CL(16:1(9Z)/15:0cyclo/15:0cyclo/17:0cycw7c) (PW001440); phospholipid biosynthesis CL(16:1(9Z)/15:0cyclo/15:0cyclo/18:1(9Z)) (PW001441); phospholipid biosynthesis CL(16:1(9Z)/15:0cyclo/15:0cyclo/19:0cycv8c) (PW001442); phospholipid biosynthesis CL(16:1(9Z)/15:0cyclo/16:0/16:1(9Z)) (PW001449); phospholipid biosynthesis CL(16:1(9Z)/15:0cyclo/16:1(9Z)/14:0) (PW001450); phospholipid biosynthesis CL(16:1(9Z)/15:0cyclo/16:1(9Z)/15:0cyclo) (PW001451); phospholipid biosynthesis CL(16:1(9Z)/15:0cyclo/16:1(9Z)/16:0) (PW001452); phospholipid biosynthesis CL(16:1(9Z)/15:0cyclo/16:1(9Z)/16:1(9Z)) (PW001453); phospholipid biosynthesis CL(16:1(9Z)/15:0cyclo/16:1(9Z)/18:1(9Z)) (PW001455); phospholipid biosynthesis CL(16:1(9Z)/15:0cyclo/16:1(9Z)/19:0cycv8c) (PW001456); phospholipid biosynthesis CL(16:1(9Z)/15:0cyclo/17:0cycw7c/15:0cyclo) (PW001457); phospholipid biosynthesis CL(16:1(9Z)/15:0cyclo/17:0cycw7c/16:1(9Z)) (PW001458); phospholipid biosynthesis CL(16:1(9Z)/15:0cyclo/17:0cycw7c/17:0cycw7c) (PW001459); phospholipid biosynthesis CL(16:1(9Z)/15:0cyclo/18:1(9Z)/15:0cyclo) (PW001460); phospholipid biosynthesis CL(16:1(9Z)/15:0cyclo/18:1(9Z)/16:1(9Z)) (PW001461); phospholipid biosynthesis CL(16:1(9Z)/15:0cyclo/18:1(9Z)/18:1(9Z)) (PW001462); phospholipid biosynthesis CL(16:1(9Z)/15:0cyclo/19:0cycv8c/15:0cyclo) (PW001463); phospholipid biosynthesis CL(16:1(9Z)/15:0cyclo/19:0cycv8c/16:1(9Z)) (PW001468); phospholipid biosynthesis CL(16:1(9Z)/15:0cyclo/19:0cycv8c/19:0cycv8c) (PW001469); phospholipid biosynthesis CL(16:1(9Z)/16:0/14:0/14:0) (PW001470); phospholipid biosynthesis CL(16:1(9Z)/16:0/14:0/16:0) (PW001471); phospholipid biosynthesis CL(16:1(9Z)/16:0/14:0/16:1(9Z)) (PW001472); phospholipid biosynthesis CL(16:1(9Z)/16:0/16:0/14:0) (PW001477); phospholipid biosynthesis CL(16:1(9Z)/16:0/16:0/17:0cycw7c) (PW001478)